CREB3L1
Type: protein
Organism: Homo sapiens
Identifier: Q96BA8
Protein name: Cyclic AMP-responsive element-binding protein 3-like protein 1

Curated causal relations that act on it:
Unfolded_Proteins (stimulus) up-regulates CREB3L1 (indirect).
  Evidence (PMID 16417584; Homo sapiens): Oasis (old astrocyte specifically induced substance) is an er stress transducer in astrocytes, a membrane-bound transcription factor that activates genes in the er stress response / when unfolded proteins accumulate in the er, oasis is cleaved at the membrane to release its cytoplasmic domain, which then enters the nucleus and activates target genes.

CREB3L1 (Cyclic AMP-responsive element-binding protein 3-like protein 1) up-regulates the activity of CREB3L1 by binding.
  Evidence (PMID 12805554; in vitro): E4BP4, ATF-6, OASIS, and XBP-1 all formed strong homodimeric associations on the array Transcription factor dimerization can increase the selectivity of protein-DNA interactions and generate a large amount of DNA binding diversity from a relatively small number of proteins

MBTPS1 (Membrane-bound transcription factor site-1 protease) up-regulates CREB3L1 by cleavage.
  Evidence (PMID 16417584; Homo sapiens): Cleavage of oasis by site-1 and site-2 proteases / oasis is cleaved at the membrane under er stress conditions and that its cleaved n-terminal domain translocates into the nucleus;and then activates transcription of target genes

MBTPS2 (Membrane-bound transcription factor site-2 protease) up-regulates CREB3L1 by cleavage.
  Evidence (PMID 16417584; Homo sapiens): Cleavage of oasis by site-1 and site-2 proteases / oasis is cleaved at the membrane under er stress conditions and that its cleaved n-terminal domain translocates into the nucleus;and then activates transcription of target genes